Pectin degradation in Yersinia pseudotuberculosis serotype I (strain IP32953)

Class: Glycan metabolism

Sub-pathway: 2-dehydro-3-deoxy-D-gluconate from pectin
Step 2 of 5: Periplasmic pectate lyase, gene pelY (YPTB3834), UniProt P11278, EC 4.2.2.2
  Eliminative cleavage of (1->4)-alpha-D-galacturonan to give oligosaccharides with 4-deoxy-alpha-D-galact-4-enuronosyl groups at their non-reducing ends.
  Location: Periplasm
Step 4 of 5: 4-deoxy-L-threo-5-hexosulose-uronate ketol-isomerase, gene kduI (YPTB2356), UniProt Q669X6, EC 5.3.1.17
  5-dehydro-4-deoxy-D-glucuronate = 3-deoxy-D-glycero-2,5-hexodiulosonate [RHEA:23896]
  Cofactors: Zn(2+)
  Evidence for the pathway: by sequence model
